Candidate Homo sapiens genes, from OCR of the figure and alias matching: ADCY10, DECR1, NFKB1, TNF, IL1B, IL6, MMP9

Caption: Oxidative and NF-kB pathways are highly interactive in DMD muscle collaborating to produce muscle fiber necrosis. Macrophages generate inflammatory cytokines and reactive oxidative species (ROS) are the direct consequence of dystrophin deficiency and membrane instability. The illustration shows a macrophage with activated NF-κB leading to secretion of pro-inflammatory molecules, TNF-α, IL-1 & IL-6. A dystrophic muscle fiber shows reactive oxygen species generated by multiple insults to the muscle fiber: 1) Ca2+ influx through muscle membrane related to membrane fragility leads to Ca2+ overload in the mitochondria and energy deficiency; 2) increased NADPH oxidase activity known to accompany dystrophin deficiency adds to ROS generation which in turn stimulates stretch-activated channels (SAC) resulting in Ca2+ entry into muscle fiber further contributing to mitochondrial dysfunction; 3) ROS exacerbates the dystrophic pathology by peroxidation of the lipid bilayer of the muscle membrane. ROS provokes the NF-κB signaling pathway leading to production of TNF-α and other cytokines. Moreover, TNF-α produced by activated macrophages enhances NF-κB activation in the muscle.
Paper: Emerging Drugs for Duchenne Muscular Dystrophy. Vinod Malik, et al. Expert Opin Emerg Drugs. ;17(2):261-277. PMC3486431, F1
Pathway figure: Oxidative and NF-kB pathways are highly interactive in DMD muscle collaborating to produce muscle fiber necrosis
